A drug

[Properties]
- Formula: C16H8N2O5
- Exact mass: 308.0433
- Mol weight: 308.24

[Efficacy]
- Anticataract

The drug described above: Pirenoxine (JP18/INN)
KEGG drug D01100
Also called: Catalin-K (TN)

[Classification]
- Therapeutic category of drugs in Japan > 1  Agents affecting nervous system and sensory organs > 13  Agents affecting sensory organs > 131  Ophthalmic agents > 1319  Others
- Drugs listed in the Japanese Pharmacopoeia > Chemicals

[Comment]
- Therapeutic category: 1319
- Product: D01100<JP>

[Cross-references]
- CAS: 1043-21-6
- PubChem: 7848163
- LigandBox: D01100
- NIKKAJI: J9.481A
